The system workflow
GEM System: automatic prototyping of cell-wide metabolic pathway models from genomes. Kazuharu Arakawa, et al. BMC Bioinformatics. 2006;7:168-168. PMC1435936, F1

The system workflow. Starting from a genome sequence, all coding regions are matched to corresponding reaction stoichiometry for qualitative modeling, and then the reactions are quantitatively modeled with kinetic equations to generate a cell-wide simulation model.

Automatic matches of the figure's words to Homo sapiens gene names (unchecked): CD48, ARMC9, ATP6AP1
